Organism: Lyngbya majuscula

Genes, in cluster order
- hctA (Hecto_00010; 606 aa, +): putative carboxylic acid--ACP ligase. original product: HctA; category: 1.4 Other
- hctB (Hecto_00020; 484 aa, +): polyketide synthase. original product: HctB; category: 1.1 PKS
- hctC (Hecto_00030): putative transposase. original product: HctC; category: 5.1 general function
- hctD (Hecto_00040; 1924 aa, +): polyketide synthase. original product: HctD; category: 1.1 PKS
- hctE (Hecto_00050; 3356 aa, +): non-ribosomal peptide synthetase. original product: HctE; category: 1.2 NRPS
- hctF (Hecto_00060; 3945 aa, +): non-ribosomal peptide synthetase. original product: HctF; category: 1.2 NRPS
- hctG (Hecto_00070): putative cytochrome P450. original product: HctG; category: 3.3 modification reduction
- hctH (Hecto_00080): putative cytochrome P450. original product: HctH; category: 3.3 modification reduction

The cluster makes Hectochlorin (DoBISCUIT).